Organism: Homo sapiens
Category: Metabolic

Summary
Metabolites of Template6MB2 are predicted with biotransformer.

Proteins
Cytochrome P450 3A4 (CYP3A4, P08684)

Compounds and other labels in the diagram
Liver; Midodrine; Mitoxantrone

References
PMID 35536252

Pathway: Mitoxantrone Predicted Metabolism Pathway (PW176565)